NBPF4 (Homo sapiens): relations recorded in Comparative Toxicogenomics Database
Gene-to-gene relations here were derived automatically, often by joining two papers through a shared chemical. They need not mean that one gene acts on the other.

NBPF4 has its expression controlled by EGF [PMID 24758408].
NBPF4 has its state changed by ABCC1 [PMID 12018890, 23052202, 26598702]; AQP9 [PMID 15336539, 16968895, 19100828, 23563754, 25953102, 26598702]; CSF3 [PMID 22940758, 26598702]; SLC2A1 [PMID 17064664, 26598702].
NBPF4 is affected by 17beta-estradiol [PMID 24758408]; Arsenic Trioxide [PMID 26598702]; CGP 52608 [PMID 28238834]; cadmium atom [PMID 24376830]; cyclosporin A [PMID 27989131].
NBPF4 is in a complex with RORA.